Reaction: C-terminal-gamma-L-glutamyl-L-lysine group (MNXM12155) + H2O (WATER) = L-lysine (MNXM1364268) + L-glutamo group (MNXM728952)
Not balanced or not checked.
Compounds:
- C-terminal-gamma-L-glutamyl-L-lysine group (MNXM12155; chebi:78526), C11H19N3O5*, charge -1, SMILES [*]N[C@@H](CCC(=O)N[C@@H](CCCC[NH3+])C(=O)[O-])C(=O)[O-]
- H2O (WATER; mnx:WATER), H2O, charge 0, SMILES [H]O[H]
- L-lysine (MNXM1364268; chebi:32551), C6H15N2O2, charge 1, SMILES [NH3+]CCCC[C@H]([NH3+])C(=O)[O-]
- L-glutamo group (MNXM728952; chebi:46854), C5H8NO4*, charge 0, SMILES [*]N[C@@H](CCC(=O)O)C(=O)O

The same reaction in each source database:
- MetaCyc: an [amino-group carrier protein]-C-terminal-[gamma-(L-lysyl)-L-glutamate] + H2O => L-lysine + an [amino-group carrier protein]-C-terminal-L-glutamate

Names: [amino group carrier protein]-lysine hydrolase
EC numbers: 3.5.1.130 ([amino group carrier protein]-lysine hydrolase)
Source identifiers: MetaCyc RXN-5185
MetaNetX MNXR121793
